IGHV3-11: pathway-derived functional interactions
Reactome functional interaction network. Organism: Homo sapiens.

- IGHV3-11 acts on [catalysis, same complex, shared input] VAV2, VAV3.
- IGHV3-11 acts on [catalysis] C2, C4A, C4B, GAB2, GRAP2, ITK, LAT, LAT2, LCP2, PRKCQ, RAC1, SHC1, TEC.
- IGHV3-11 acts on and is acted on by [activation, catalysis, same complex, shared input] C1QA, C1QB, C1QC.
- IGHV3-11 acts on and is acted on by [catalysis, same complex, shared input] BLNK, BTK, CD247, CD3G, CD79A, CD79B, FCGR1A, FCGR2A, FCGR3A, GRB2, IGHD, IGHG1, IGHG2, IGHG3, IGHG4, IGHM, IGHV1-2, IGKC, IGKV1-12, IGKV1-16, IGKV1-17, IGKV1-33, IGKV1-39, IGKV1-5, IGKV1D-12, IGKV1D-16, IGKV2-29, IGKV2-30, IGKV2D-28, IGKV2D-30, IGKV2D-40, IGKV3-11, IGKV3-15, IGKV3-20, IGKV3D-20, IGKV4-1, IGKV5-2, IGLC1, IGLC2, IGLC3, IGLC6, IGLC7, IGLV, IGLV1-40, IGLV1-44, IGLV1-47, IGLV1-51, IGLV2-11, IGLV2-14, IGLV2-23, IGLV2-8, IGLV3-1, IGLV3-19, IGLV3-21, IGLV3-25, IGLV3-27, IGLV6-57, IGLV7-43, NCK1, PLCG1, PLCG2, SH3KBP1, SOS1, V1-11, V1-13, V1-16, V1-20, V1-3, V1-5, V1-7, V1-9, V2-11, V2-15, V2-17, V2-19, V2-8, V3-2, V3-3, V3-4, V4-1, V4-2, V4-6, V5-1, V5-4, V5-6, VAV1.
- IGHV3-11 acts on and is acted on by [catalysis, shared input] IGHV, IGHV1-46, IGHV1-69, IGHV2-5, IGHV2-70, IGHV3-13, IGHV3-23, IGHV3-30, IGHV3-33, IGHV3-48, IGHV3-53, IGHV3-7, IGHV3-9, IGHV4-34, IGHV4-39, IGHV4-59, IGHV7-81.
- IGHV3-11 inhibits (-) and is acted on by [catalysis, inhibition, same complex] LYN.
- IGHV3-11 inhibits (-) and is acted on by [catalysis, inhibition] BLK, FYN.
- IGHV3-11 is acted on by [activation] CRP.
- IGHV3-11 is acted on by [catalysis, inhibition, same complex, shared input] SYK.
- IGHV3-11 is acted on by [catalysis] FGR, HCK, SRC, YES1.
- IGHV3-11 is functionally linked, without direction, to [same complex, same reaction, shared input] CD22, PTPN6.
- IGHV3-11 is functionally linked, without direction, to [same complex, shared input] CRK, DOCK1, ELMO1, ELMO2, FCAMR, FCER1A, FCER1G, FCGR2B, IGLL1, MS4A2, PIK3CA, PIK3CB, PIK3R1, PIK3R2, SERPING1, VPREB1, VPREB3.
- IGHV3-11 is functionally linked, without direction, to [same complex] AMBP, C1R, C1S, IGHA1, IGHA2, IGHE, JCHAIN.
- IGHV3-11 is functionally linked, without direction, to [shared input] ACTR2, ACTR3, ARPC1A, ARPC1B, ARPC2, ARPC3, ARPC4, ARPC5, MYH2, MYO1C.